Organism: Homo sapiens

Regulation collected from pathway and interaction resources:
THBS1 (Thrombospondin-1) activates [this gene product] [ACSN, Wang; PMID 16878133, 18550634]
ERBB4 (Receptor tyrosine-protein kinase erbB-4) acts on [this gene product] [HPRD, PhosphoPoint; PMID 12297288]
TGFB1 (Transforming growth factor beta-1 proprotein) activates [this gene product] [HPRD, Wang; PMID 10457363]
TGFB2 (Transforming growth factor beta-2 proprotein) activates [this gene product] [HPRD, Wang; PMID 10457363]
Signalling regulators without a cited paper, each inhibits [this gene product]: ADM, MAPK1, MAPK3, PPARG [Wang]
Signalling regulators without a cited paper, each activates [this gene product]: EDN1, GPER1, MMP3, S1PR2 [Wang]
SMAD3 (SMAD family member 3) induces transcription of [this gene product] [ExTRI, GEREDB, NTNU.Curated, PAZAR; PMID 11590167, 15987746, 16469114, 19309720, 19570811, 20222112, 21986102, 22329991, 22576977, 23249750, 11152469]
PPARG (Peroxisome proliferator-activated receptor gamma) represses transcription of [this gene product] [ExTRI, GEREDB, GOA, NTNU.Curated; PMID 11590167, 16306131, 16723090, 18274641, 18991162, 19466435, 19902320, 31023188]
NFKB1 complex represses transcription of [this gene product] [ExTRI, HTRI, NTNU.Curated; PMID 16707502, 19385047, 20018891, 20409024, 21771732, 22042038, 23254997]
NFKB1+NFKB2 complex represses transcription of [this gene product] [ExTRI, HTRI, NTNU.Curated; PMID 16707502, 19385047, 20018891, 20409024, 21771732, 22042038, 23254997]
NFKB1+REL complex represses transcription of [this gene product] [ExTRI, HTRI, NTNU.Curated; PMID 16707502, 19385047, 20018891, 20409024, 21771732, 22042038, 23254997]
NFKB1+RELA complex represses transcription of [this gene product] [ExTRI, HTRI, NTNU.Curated; PMID 16707502, 19385047, 20018891, 20409024, 21771732, 22042038, 23254997]
NFKB1+RELB complex represses transcription of [this gene product] [ExTRI, HTRI, NTNU.Curated; PMID 16707502, 19385047, 20018891, 20409024, 21771732, 22042038, 23254997]
NFKB2 complex represses transcription of [this gene product] [ExTRI, HTRI, NTNU.Curated; PMID 16707502, 19385047, 20018891, 20409024, 21771732, 22042038, 23254997]
NFKB2+REL complex represses transcription of [this gene product] [ExTRI, HTRI, NTNU.Curated; PMID 16707502, 19385047, 20018891, 20409024, 21771732, 22042038, 23254997]
NFKB2+RELA complex represses transcription of [this gene product] [ExTRI, HTRI, NTNU.Curated; PMID 16707502, 19385047, 20018891, 20409024, 21771732, 22042038, 23254997]
NFKB2+RELB complex represses transcription of [this gene product] [ExTRI, HTRI, NTNU.Curated; PMID 16707502, 19385047, 20018891, 20409024, 21771732, 22042038, 23254997]
REL complex represses transcription of [this gene product] [ExTRI, HTRI, NTNU.Curated; PMID 16707502, 19385047, 20018891, 20409024, 21771732, 22042038, 23254997]
RELA complex represses transcription of [this gene product] [ExTRI, HTRI, NTNU.Curated; PMID 16707502, 19385047, 20018891, 20409024, 21771732, 22042038, 23254997]
RELA+RELB complex represses transcription of [this gene product] [ExTRI, HTRI, NTNU.Curated; PMID 16707502, 19385047, 20018891, 20409024, 21771732, 22042038, 23254997]
RELB complex represses transcription of [this gene product] [ExTRI, HTRI, NTNU.Curated; PMID 16707502, 19385047, 20018891, 20409024, 21771732, 22042038, 23254997]
REL+RELA complex represses transcription of [this gene product] [ExTRI, HTRI, NTNU.Curated; PMID 16707502, 19385047, 20018891, 20409024, 21771732, 22042038, 23254997]
REL+RELB complex represses transcription of [this gene product] [ExTRI, HTRI, NTNU.Curated; PMID 16707502, 19385047, 20018891, 20409024, 21771732, 22042038, 23254997]
SMAD2 (SMAD family member 2) induces transcription of [this gene product] [ExTRI, NTNU.Curated; PMID 11991857, 15883213, 19309720, 19397700, 22576977, 23631855]
FOSB+JUN complex induces transcription of [this gene product] [ExTRI, GEREDB, NTNU.Curated, TRRUST; PMID 20222112, 20711235, 20877562, 21996678, 24486572]
FOSB+JUNB complex induces transcription of [this gene product] [ExTRI, GEREDB, NTNU.Curated, TRRUST; PMID 20222112, 20711235, 20877562, 21996678, 24486572]
FOSB+JUND complex induces transcription of [this gene product] [ExTRI, GEREDB, NTNU.Curated, TRRUST; PMID 20222112, 20711235, 20877562, 21996678, 24486572]
FOSL1+JUN complex induces transcription of [this gene product] [ExTRI, GEREDB, NTNU.Curated, TRRUST; PMID 20222112, 20711235, 20877562, 21996678, 24486572]
FOSL1+JUNB complex induces transcription of [this gene product] [ExTRI, GEREDB, NTNU.Curated, TRRUST; PMID 20222112, 20711235, 20877562, 21996678, 24486572]
FOSL1+JUND complex induces transcription of [this gene product] [ExTRI, GEREDB, NTNU.Curated, TRRUST; PMID 20222112, 20711235, 20877562, 21996678, 24486572]
FOSL2+JUN complex induces transcription of [this gene product] [ExTRI, GEREDB, NTNU.Curated, TRRUST; PMID 20222112, 20711235, 20877562, 21996678, 24486572]
FOSL2+JUNB complex induces transcription of [this gene product] [ExTRI, GEREDB, NTNU.Curated, TRRUST; PMID 20222112, 20711235, 20877562, 21996678, 24486572]
FOSL2+JUND complex induces transcription of [this gene product] [ExTRI, GEREDB, NTNU.Curated, TRRUST; PMID 20222112, 20711235, 20877562, 21996678, 24486572]
FOS+JUN complex induces transcription of [this gene product] [ExTRI, GEREDB, NTNU.Curated, TRRUST; PMID 20222112, 20711235, 20877562, 21996678, 24486572]
FOS+JUNB complex induces transcription of [this gene product] [ExTRI, GEREDB, NTNU.Curated, TRRUST; PMID 20222112, 20711235, 20877562, 21996678, 24486572]
FOS+JUND complex induces transcription of [this gene product] [ExTRI, GEREDB, NTNU.Curated, TRRUST; PMID 20222112, 20711235, 20877562, 21996678, 24486572]
JUN complex induces transcription of [this gene product] [ExTRI, GEREDB, NTNU.Curated, TRRUST; PMID 20222112, 20711235, 20877562, 21996678, 24486572]
JUNB complex induces transcription of [this gene product] [ExTRI, GEREDB, NTNU.Curated, TRRUST; PMID 20222112, 20711235, 20877562, 21996678, 24486572]
JUNB+JUND complex induces transcription of [this gene product] [ExTRI, GEREDB, NTNU.Curated, TRRUST; PMID 20222112, 20711235, 20877562, 21996678, 24486572]
JUND complex induces transcription of [this gene product] [ExTRI, GEREDB, NTNU.Curated, TRRUST; PMID 20222112, 20711235, 20877562, 21996678, 24486572]
JUN+JUNB complex induces transcription of [this gene product] [ExTRI, GEREDB, NTNU.Curated, TRRUST; PMID 20222112, 20711235, 20877562, 21996678, 24486572]
JUN+JUND complex induces transcription of [this gene product] [ExTRI, GEREDB, NTNU.Curated, TRRUST; PMID 20222112, 20711235, 20877562, 21996678, 24486572]
HIF1A (Hypoxia-inducible factor 1-alpha) induces transcription of [this gene product] [ExTRI, Pavlidis2021, TFe, TRRUST, DoRothEA confidence A; PMID 15315937, 17034590, 20450254, 23530034]
ETS1 (Protein C-ets-1) induces transcription of [this gene product] [ExTRI, NTNU.Curated, PAZAR, TRRUST, DoRothEA confidence D; PMID 16469114, 16829517, 18798011]
TEAD4 (Transcriptional enhancer factor TEF-3) induces transcription of [this gene product] [ExTRI, HOCOMOCO, KEGG, NTNU.Curated, SIGNOR, DoRothEA confidence C; PMID 21701496, 22329991, 33358571]
AR (Androgen receptor) induces transcription of [this gene product] [GEREDB, HTRIdb; PMID 20337887, 20610535]
CTNNB1 (Catenin beta-1) induces transcription of [this gene product] [Pavlidis2021, TFactS; PMID 12200448, 20571031]
FLI1 (Friend leukemia integration 1 transcription factor) induces transcription of [this gene product] [ExTRI, NTNU.Curated, PAZAR, TRRUST, DoRothEA confidence D; PMID 16469114, 16829517]
JUN (Transcription factor Jun) represses transcription of [this gene product] [ENCODE-proximal, ExTRI, TRRUST, DoRothEA confidence D; PMID 20697347, 20711235]
RELA (Transcription factor p65) represses transcription of [this gene product] [ExTRI, HTRI, HTRIdb, NTNU.Curated, DoRothEA confidence D; PMID 19385047, 20018891]
SMAD4 (SMAD family member 4) induces transcription of [this gene product] [ExTRI, NTNU.Curated; PMID 11590167, 19385047]
SOX9 (Transcription factor SOX-9) represses transcription of [this gene product] [ExTRI, GEREDB, NTNU.Curated, Pavlidis2021; PMID 20571031, 23631855]
SP1 (Transcription factor Sp1) induces transcription of [this gene product] [ExTRI, RegNetwork, TRED, TRRUST, DoRothEA confidence A; PMID 12888575, 18481199]
TCF7L2 (Transcription factor 7-like 2) induces transcription of [this gene product] [Pavlidis2021, TFactS, DoRothEA confidence D; PMID 12200448, 20571031]
CEBPD (CCAAT/enhancer-binding protein delta) induces transcription of [this gene product] [ExTRI, NTNU.Curated; PMID 21382976]
DLL1 (Delta-like protein 1) regulates transcription of [this gene product] [PAZAR; PMID 21473864]
FOSB (Protein FosB) induces transcription of [this gene product] [ExTRI, NTNU.Curated; PMID 21996678]
FOXC1 (Forkhead box protein C1) induces transcription of [this gene product] [ExTRI, NTNU.Curated; PMID 18508967]
FOXO1 (Forkhead box protein O1) induces transcription of [this gene product] [TFactS; PMID 17254969]
MAF (Transcription factor Maf) induces transcription of [this gene product] [ExTRI, NTNU.Curated; PMID 16343439]
MUC1 (Mucin-1) induces transcription of [this gene product] [NTNU.Curated; PMID 20697347]
MZF1 (Myeloid zinc finger 1) induces transcription of [this gene product] [SIGNOR; PMID 25899830]
ONECUT1 (Hepatocyte nuclear factor 6) represses transcription of [this gene product] [ExTRI, NTNU.Curated; PMID 19766716]
RUNX2 (Runt-related transcription factor 2) represses transcription of [this gene product] [ExTRI, NTNU.Curated; PMID 21986102]
SRF (Serum response factor) induces transcription of [this gene product] [ExTRI, NTNU.Curated, Pavlidis2021; PMID 17215322]
STAT1 (Signal transducer and activator of transcription 1-alpha/beta) represses transcription of [this gene product] [ExTRI, NTNU.Curated, PAZAR, DoRothEA confidence D; PMID 17116388]
STAT3 (Signal transducer and activator of transcription 3) represses transcription of [this gene product] [TRRUST, DoRothEA confidence D; PMID 21245987]
TCF21 (Transcription factor 21) induces transcription of [this gene product] [ExTRI, NTNU.Curated; PMID 17551956]
TCF3 (Transcription factor E2-alpha) induces transcription of [this gene product] [ExTRI, NTNU.Curated; PMID 17551956]
TP53 (Cellular tumor antigen p53) induces transcription of [this gene product] [ExTRI, NTNU.Curated, PAZAR, DoRothEA confidence D; PMID 20697347]
WT1 (Wilms tumor protein) represses transcription of [this gene product] [ExTRI, NTNU.Curated, RegNetwork, TRED, TRRUST, DoRothEA confidence A; PMID 10973960]
hsa-miR-18a-5p targets the mRNA of [this gene product] [miRTarBase; PMID 32656212]
hsa-miR-19a targets the mRNA of [this gene product] [miRecords; PMID 20305691]
hsa-miR-19b-3p targets the mRNA of [this gene product] [miRecords; PMID 20305691]

Intercellular roles and location: ecm, extracellular, intracellular, ligand, ligand regulator, secreted
SIGNOR pathways: myCAF signaling in PDAC

Target: CCN2
Identifier: P29279
Protein name: CCN family member 2